Organism: Homo sapiens

Receptors in cell-cell communication lists:
KCNJ4 (Inward rectifier potassium channel 4): listed by MEBOCOST; metabolite channel
SLC22A4 (Solute carrier family 22 member 4): listed by MEBOCOST; metabolite transporter

Ligand: Putrescine